Possible Homo sapiens genes, matched automatically to the figure's text: MTOR, CD4, OAT, OR51E2

Caption: SCFAs at the control of immunometabolism and kidney function. (A) The uptake of dietary fiber induces the production of SCFAs by the commensal gut microbiota, which signal through the G-protein coupled receptors GPR41, GPR43, and GPR109a or via the MCT and SMCT and regulate several metabolic processes. (B) Regarding immune cells, SCFAs activate the mTOR signaling pathway and inhibit HDAC activity, leading to increased IL-10 synthesis in CD4 T cells. They also directly influence the mitochondrial bioenergetics, by enhancing oxidative phosphorylation and β oxidation. Finally, SCFAs can be converted into acetyl-CoA and boost the activity of the tricarboxylic acid cycle. These alterations induce macrophage M2 polarization, increased memory responses in CD8 T cells and higher antibody production in B cells. (C) Acetate, butyrate, or propionate from dietary fiber/gut microbiota production or supplementation have several direct effects in kidney tissue. Signaling through the specific G-protein coupled receptors GPR41, GPR43, and GPR109a results in less inflammation and improves renal function in kidney diseases. Upon SCFA activation, Olfr78 (the murine ortholog of OR51E2) induces the secretion of renin and regulates blood pressure. SCFAs can also be transported by OATs, MCTs, and SMCTs in kidney tissue, where they can modulate the cellular metabolism by increasing gluconeogenesis and interfere in kidney integrity by inhibiting apoptosis, pyroptosis, and HDAC activity. (D) Finally, gut dysbiosis can inhibit the production of SCFAs by the microbiota and, consequently, their modulatory effects on immune cells and kidneys. SCFAs, short-chain fatty acids; MCT, H+/monocarboxylate transporters; SMCT, Na+/monocarboxylate transporters; mTOR, mammalian target of rapamycin; HDAC, histone deacetylases; acetyl-CoA, acetyl coenzyme A; Olfr78, olfactory receptor 78; OAT, organic anion transporters.
Paper: Renal Sensing of Bacterial Metabolites in the Gut-kidney Axis. Orestes Foresto-Neto, et al. Kidney360. 2021 Sep 30;2(9):1501-1509. PMC8786145, F2
Pathway figure: Renal Sensing of Bacterial Metabolites in the Gut-kidney Axis
